MNXR118797: reaction in the MetaNetX namespace

Reaction: D-glucose (MNXM1364061) + (20S)-ginsenoside C-Y (MNXM146397) = ginsenoside C-O (MNXM148260) + H2O (WATER)
Mass and charge balanced.
Compounds:
- D-glucose (MNXM1364061; chebi:4167), C6H12O6, charge 0, SMILES OC[C@H]1OC(O)[C@H](O)[C@@H](O)[C@@H]1O
- (20S)-ginsenoside C-Y (MNXM146397; chebi:77157), C41H70O12, charge 0, SMILES CC(C)=CCC[C@](C)(O[C@@H]1O[C@H](CO[C@@H]2OC[C@H](O)[C@H](O)[C@H]2O)[C@@H](O)[C@H](O)[C@H]1O)[C@H]1CC[C@]2(C)[C@@H]1[C@H](O)C[C@@H]1[C@@]3(C)CC[C@H](O)C(C)(C)[C@@H]3CC[C@]12C
- ginsenoside C-O (MNXM148260; metacycM:CPD-15458), C47H80O17, charge 0, SMILES CC(C)=CCC[C@](C)(O[C@@H]1O[C@H](CO[C@@H]2OC[C@H](O)[C@H](O)[C@H]2O)[C@@H](O)[C@H](O)[C@H]1O)[C@H]1CC[C@]2(C)[C@@H]1[C@H](O)C[C@@H]1[C@@]3(C)CC[C@H](O[C@@H]4O[C@H](CO)[C@@H](O)[C@H](O)[C@H]4O)C(C)(C)[C@@H]3CC[C@]12C
- H2O (WATER; mnx:WATER), H2O, charge 0, SMILES [H]O[H]

The same reaction in each source database:
- MetaCyc RXN-14609: ginsenoside C-O + H2O => ginsenoside C-Y + D-glucopyranose
- ModelSEED rxn42584: H2O + ginsenoside C-O = D-Glucose + ginsenoside C-Y
